Module: Nuclear pore complex
KEGG module M00427
Type: Structural complex
This entry has been withdrawn from the current release.

## Required orthologs, block by block
(1) complex of nucleoprotein TPR (TPR, MLP1, K09291) + nuclear pore complex protein Nup50 (NUP50, NPAP60, K14295) + nuclear pore complex protein Nup153 (NUP153, K14296) + sentrin-specific protease 2 (axin associating molecule) (SENP2, AXAM2, K03345) + nuclear pore complex protein Nup98-Nup96 (NUP98, ADAR2, K14297) + mRNA export factor (RAE1, GLE2, K14298) + protein transport protein SEC13 (SEC13, K14004) + nucleoporin SEH1 (SEH1, K14299) + nuclear pore complex protein Nup133 (NUP133, K14300) + nuclear pore complex protein Nup107 (NUP107, NUP84, K14301) + nuclear pore complex protein Nup37 (NUP37, K14302) + nuclear pore complex protein Nup160 (NUP160, NUP120, K14303) + nuclear pore complex protein Nup85 (NUP85, K14304) + nuclear pore complex protein Nup43 (NUP43, K14305) + nuclear pore complex protein Nup62 (NUP62, NSP1, K14306) + nucleoporin p58/p45 (NUPL1, NUP49, K14307) + nuclear pore complex protein Nup54 (NUP54, NUP57, K14308) + nuclear pore complex protein Nup93 (NUP93, NIC96, K14309) + nuclear pore complex protein Nup205 (NUP205, NUP192, K14310) + nuclear pore complex protein Nup188 (NUP188, K14311) + nuclear pore complex protein Nup155 (NUP155, NUP170, K14312) + nuclear pore complex protein Nup53 (NUP35, NUP53, K14313) + nuclear pore complex protein Nup210 (NUP210, GP210, K14314) + nucleoporin NDC1 (NDC1, TMEM48, K14315) + nuclear pore complex protein Nup121 (POM121, NUP121, K14316) + nuclear pore complex protein Nup214 (NUP214, CAN, K14317) + nuclear pore complex protein Nup88 (NUP88, K14318) + E3 SUMO-protein ligase RanBP2 (RANBP2, NUP358, K12172) + Ran GTPase-activating protein 1 (RANGAP1, K14319) + ubiquitin-conjugating enzyme E2 I (UBE2I, UBC9, K10577) + small ubiquitin-related modifier (SUMO, SMT3, K12160) + aladin (AAAS, K14320) + nucleoporin-like protein 2 (NUPL2, NUP42, K14321) Genes: human TPR, NUP50, NUP153, SENP2, NUP98, RAE1, SEC13, SEH1L, NUP133, NUP107, NUP37, NUP160, NUP85, NUP43, NUP62, NUP58, NUP54, NUP93, NUP205, NUP188, NUP155, NUP35, NUP210, NUP210L, NDC1, POM121C, POM121L2, POM121, NUP214, NUP88, RGPD4, RANBP2, RANGAP1, UBE2I, SUMO4, SUMO3, SUMO2, SUMO1, AAAS, NUP42; budding yeast MLP2, MLP1, NUP100, NUP116, GLE2, SEC13, SEH1, NUP133, NUP84, NUP120, NUP85, NSP1, NUP49, NUP57, NIC96, NUP192, NUP188, NUP170, NUP157, NUP53, NDC1, RNA1, UBC9; Arabidopsis NUA, AT1G10390, AT1G59660, SAR3, AT1G15850, RAE1, AT2G30050, AT3G01340, SEH1H, AT2G05120, AT3G14120, SAR1, AT4G32910, AT4G30840, EMB2766, AT4G37130, AT1G24310, AT2G41620, AT3G57350, EMB3142, AT4G38760, NUP155, AT3G16310, EMB3012, AT1G73240, LNO1, MOS7, AT3G06000, RANGAP1, RANGAP2, AT2G32790, SCE1, UBC9, AT3G56900, AT1G75340.

## Logical definition
K09291+K14295+K14296+K03345+K14297+K14298+K14004+K14299+K14300+K14301+K14302+K14303+K14304+K14305+K14306+K14307+K14308+K14309+K14310+K14311+K14312+K14313+K14314+K14315+K14316+K14317+K14318+K12172+K14319+K10577+K12160+K14320+K14321
